abscisic acid degradation to phaseic acid

Source: MetaCyc pathway diagram

Identifier: PWY-5271

Processes:
1. O2 + 2-cis-abscisate + H+ + NADPH => NADP+ + H2O + 8'-hydroxyabscisate
   catalysed by: abscisic acid 9'-hydroxylase / abscisic acid 8'-hydroxylase; abscisic acid 9'-hydroxylase / abscisic acid 8'-hydroxylase (inhibited by uniconazole-P); abscisic acid 8'-hydroxylase; (+)-abscisic acid 8′-hydroxylase (inhibited by tetcyclacis)
2. 8'-hydroxyabscisate => phaseic acid
3. A(H2) + phaseic acid => dihydroxyphaseic acid + A
